Organism: Buchnera aphidicola subsp. Diuraphis noxia

Sub-pathway: L-tryptophan from chorismate
Step 1 of 5: Anthranilate synthase component 1, gene trpE, UniProt Q44697, EC 4.1.3.27
  chorismate + L-glutamine = anthranilate + pyruvate + L-glutamate + H(+) [RHEA:21732]
  Cofactors: Mg(2+)
  Regulation: Feedback inhibited by tryptophan.
  Function: Part of a heterotetrameric complex that catalyzes the two-step biosynthesis of anthranilate, an intermediate in the biosynthesis of L-tryptophan. In the first step, the glutamine-binding beta subunit (TrpG) of anthranilate synthase (AS) provides the glutamine amidotransferase activity which generates ammonia as a substrate that, along with chorismate, is used in the second step, catalyzed by the large alpha subunit of AS (TrpE) to produce anthranilate. In the absence of TrpG, TrpE can synthesize anthranilate directly from chorismate and high concentrations of ammonia (By similarity).
Step 2 of 5: Anthranilate phosphoribosyltransferase, gene trpD, UniProt O68426, EC 2.4.2.18
  N-(5-phospho-beta-D-ribosyl)anthranilate + diphosphate = 5-phospho-alpha-D-ribose 1-diphosphate + anthranilate [RHEA:11768]
  Cofactors: Mg(2+)
  Function: Catalyzes the transfer of the phosphoribosyl group of 5-phosphorylribose-1-pyrophosphate (PRPP) to anthranilate to yield N-(5'-phosphoribosyl)-anthranilate (PRA).
  Evidence for the pathway: by sequence model
Step 3 of 5: Tryptophan biosynthesis protein TrpCF, gene trpC, UniProt O68427, EC 4.1.1.48, 5.3.1.24
  N-(5-phospho-beta-D-ribosyl)anthranilate = 1-(2-carboxyphenylamino)-1-deoxy-D-ribulose 5-phosphate [RHEA:21540]
  1-(2-carboxyphenylamino)-1-deoxy-D-ribulose 5-phosphate + H(+) = (1S,2R)-1-C-(indol-3-yl)glycerol 3-phosphate + CO2 + H2O [RHEA:23476]
  Function: Bifunctional enzyme that catalyzes two sequential steps of tryptophan biosynthetic pathway. The first reaction is catalyzed by the isomerase, coded by the TrpF domain; the second reaction is catalyzed by the synthase, coded by the TrpC domain (By similarity).
Step 4 of 5: Tryptophan biosynthesis protein TrpCF, gene trpC, UniProt O68427, EC 4.1.1.48, 5.3.1.24
  N-(5-phospho-beta-D-ribosyl)anthranilate = 1-(2-carboxyphenylamino)-1-deoxy-D-ribulose 5-phosphate [RHEA:21540]
  1-(2-carboxyphenylamino)-1-deoxy-D-ribulose 5-phosphate + H(+) = (1S,2R)-1-C-(indol-3-yl)glycerol 3-phosphate + CO2 + H2O [RHEA:23476]
Step 5 of 5: Tryptophan synthase alpha chain, gene trpA, UniProt O68429, EC 4.2.1.20
  (1S,2R)-1-C-(indol-3-yl)glycerol 3-phosphate + L-serine = D-glyceraldehyde 3-phosphate + L-tryptophan + H2O [RHEA:10532]
  Function: The alpha subunit is responsible for the aldol cleavage of indoleglycerol phosphate to indole and glyceraldehyde 3-phosphate.
  Evidence for the pathway: by sequence model
Step 5 of 5: Tryptophan synthase beta chain, gene trpB, UniProt O68428, EC 4.2.1.20
  (1S,2R)-1-C-(indol-3-yl)glycerol 3-phosphate + L-serine = D-glyceraldehyde 3-phosphate + L-tryptophan + H2O [RHEA:10532]
  Cofactors: pyridoxal 5'-phosphate

Pathway: L-tryptophan biosynthesis (amino-acid biosynthesis) in Buchnera aphidicola subsp. Diuraphis noxia.
